microRNA: mmu-miR-881-3p
Species: Mus musculus
Database: miRTarBase
Content: experimentally tested microRNA to target interactions; genes are those of the organism named

Weak evidence from HITS-CLIP, PMID 19536157 (1):
Slc31a2

Weak evidence from HITS-CLIP, PMID 21258322 (2):
Ccdc127, Comt

Weak evidence from HITS-CLIP, PMID 23142080 (6):
Gcsam Pdc Rps23 Wdr43 Ywhaz Zscan29

Weak evidence from HITS-CLIP, PMID 23597149 (5):
Gatc Serpinf2 Urb2 Wbp1l Xrcc3

Weak evidence from HITS-CLIP, PMID 25083871 (11):
Xiap, Dzip3, Ptgdr, Synj2bp, Pdxk, Ccdc82, Pola2, Prkci, Senp5, Terf2ip, Stxbp5
